Organism: Leptospira borgpetersenii serovar Hardjo-bovis (strain JB197)

Sub-pathway: L-leucine from 3-methyl-2-oxobutanoate
Step 2 of 4: 3-isopropylmalate dehydratase small subunit, gene leuD (LBJ_1912), UniProt Q04RN8, EC 4.2.1.33
  (2R,3S)-3-isopropylmalate = (2S)-2-isopropylmalate [RHEA:32287]
  Evidence for the pathway: by sequence model

Pathway: L-leucine biosynthesis (amino-acid biosynthesis) in Leptospira borgpetersenii serovar Hardjo-bovis (strain JB197).
